Organism: Planctomyces maris DSM 8797
Source: RegPrecise 3
Regulator type: Transcription factor
Regulation mode: repressor
Size: 2 genes in 1 operons
Method: comparative genomics reconstruction; positions are relative to the first gene's start codon

Regulated operons:
- nrdA-nrdB. Site: TCACTATTTGTGGGGC at -126 (score 4.5). Genes: nrdA (PM8797T_04865): Ribonucleotide reductase of class Ia (aerobic), alpha subunit (EC 1.17.4.1); nrdB (PM8797T_04860): Ribonucleotide reductase of class Ia (aerobic), beta subunit (EC 1.17.4.1).

Regulon: NrdR regulon
Biological process: Deoxyribonucleotide biosynthesis
Effector: Deoxyribonucleotides
Regulator family: NrdR
Regulator locus tag: PM8797T_08339
Regulog: NrdR - Planctomycetes
